MetaCyc pathway class: Allantoin Degradation

ModelSEED biochemistry holds 15 reactions in this class.

Broader classes: Amine and Polyamine Degradation; Degradation/Utilization/Assimilation

Narrower classes: Urea Degradation

Pathways whose reactions all fall in this class (10):
- allantoin degradation IV (anaerobic) (9 reactions)
- allantoin degradation to glyoxylate I (3 reactions)
- allantoin degradation to glyoxylate II (4 reactions)
- allantoin degradation to glyoxylate III (4 reactions)
- allantoin degradation to ureidoglycolate I (urea producing) (2 reactions)
- allantoin degradation to ureidoglycolate II (ammonia producing) (3 reactions)
- superpathway of allantoin degradation in plants (7 reactions)
- superpathway of allantoin degradation in yeast (5 reactions)
- urea degradation I (2 reactions)
- urea degradation II (1 reactions)